Pathway figure: Function and Mechanism of Long Noncoding RNAs in Adipogenic Differentiation
Paper: The Function and Mechanism of Long Noncoding RNAs in Adipogenic Differentiation. Junhao Chen, et al. Genes (Basel). 2024 Jul;15(7). PMC11275360, F6
Candidate Homo sapiens genes, from OCR of the figure and alias matching: PDK1, ZBTB40-IT1, FOXO3, MTOR

Caption: lncRNA regulates adipocyte differentiation through PI3K/Akt/mTOR signaling pathway
